# L-glutamine oxidoreductase/cyclase (3-amino-1,5-dihydropyridine-2,6-dione-forming)
KEGG reaction R13355

[Equation]
2 ATP + 2 L-Glutamine + Oxygen + 2 FMN <=> 2 AMP + 2 Diphosphate + Indigoidine + 2 H2O + 2 Reduced FMN

[Compounds]
H2O (C00001, H2O)
ATP (C00002, C10H16N5O13P3)
Oxygen (C00007, O2)
Diphosphate (C00013, H4P2O7)
AMP (C00020, C10H14N5O7P)
FMN (C00061, C17H21N4O9P)
L-Glutamine (C00064, C5H10N2O3)
Reduced FMN (C01847, C17H23N4O9P)
Indigoidine (C22944, C10H8N4O4)

[Enzymes]
indigoidine synthase (EC 4.3.3.9)

[Comment]
two-step reaction (see R13353+R13354)
